MNXR170804: carboxylate reductase

Reaction: AH2 + a carboxylate = an aldehyde + A + H2O
Not balanced or not checked.
Compounds:
- AH2 (MNXM1105763; chebi:17499), H4*, charge 0, SMILES [H][*]([H])([H])[H]
- a carboxylate (MNXM739611; chebi:29067), CO2*, charge -1, SMILES [*]C(=O)[O-]
- an aldehyde (MNXM277; chebi:17478), CHO*, charge 0, SMILES [*]C=O
- A (MNXM35; chebi:13193), H4*, charge 0, SMILES [H][*]([H])([H])[H]
- H2O (WATER; mnx:WATER), H2O, charge 0, SMILES [H]O[H]
EC numbers: 1.2.99.6 (carboxylate reductase); 1.2.99.7 (aldehyde dehydrogenase (FAD-independent))

The same reaction in each source database:
- Rhea 56856: an aldehyde + A + H2O = a carboxylate + AH2 + H(+)
